# wingless-type MMTV integration site family, member 8B (WNT8B)
Organism: Homo sapiens

Receptors in cell-cell communication lists:
- FZD 1-10: listed by Kirouac 2010